# KNS1

Organism: Saccharomyces cerevisiae S288C
Source: Gene Ontology annotations (SGD)

Targets (1):
- CKB1 (S000002987), casein kinase 2 regulatory subunit CKB1: target of protein serine/threonine kinase activity, direct assay, PMID 25631054

Regulator gene: S000003942, serine/threonine protein kinase KNS1
